Reaction: CoA-cholest-4-en-3-one C5 side chain (MNXM1092702) + FAD (MNXM1364149) = CoA-22-ene-cholest-4-en-3-one C5 side chain (MNXM1092705) + FADH2 (MNXM1105762)
Not balanced or not checked.
Compounds:
- CoA-cholest-4-en-3-one C5 side chain (MNXM1092702; biggM:cholc5coa)
- FAD (MNXM1364149; chebi:57692), C27H33N9O15P2, charge 0, SMILES CC1=CC2=C(C=C1C)N(C[C@H](O)[C@H](O)[C@H](O)COP(=O)(O)OP(=O)(O)OC[C@H]1O[C@@H](N3C=NC4=C3N=CN=C4N)[C@H](O)[C@@H]1O)C1=NC(=O)NC(=O)C1=N2
- CoA-22-ene-cholest-4-en-3-one C5 side chain (MNXM1092705; biggM:cholenec5coa)
- FADH2 (MNXM1105762; chebi:58307), C27H33N9O15P2, charge -2, SMILES CC1=CC2=C(C=C1C)N(C[C@H](O)[C@H](O)[C@H](O)COP(=O)([O-])OP(=O)([O-])OC[C@H]1O[C@@H](N3C=NC4=C3N=CN=C4N)[C@H](O)[C@@H]1O)C1=C(N2)C(=O)NC(=O)N1

The same reaction in each source database:
- BiGG: Flavin adenine dinucleotide reduced + CoA-22-ene-cholest-4-en-3-one C5 side chain = Flavin adenine dinucleotide oxidized + CoA-cholest-4-en-3-one C5 side chain

Names: MNXR87732

Source identifiers: BiGG CHOLCOA
MetaNetX MNXR155233
